Curated lipid reactions of one Mus musculus enzyme (SwissLipids):

1. H2O + succinyl-CoA => CoA + succinate + H+ (RHEA:11517)
2. glutaryl-CoA + H2O => CoA + H+ + glutarate (RHEA:40576)

Together, these records describe Acot4 (Peroxisomal succinyl-coenzyme A thioesterase, Q8BWN8), Mus musculus.